Detailed mechanistic signaling pathways through which caspase-3 promotes tumor repopulation (with black arrows) and angiogenesis (with red arrows) are illustrated
The paradigm-shifting roles of caspase-3 in cancer: from death towards resuscitation. Xiao Feng, et al. Cancer Cell Int. 2026;26(NA). PMC12910979, F4

The detailed mechanistic signaling pathways through which caspase-3 promotes tumor repopulation (with black arrows) and angiogenesis (with red arrows) are illustrated. Specifically, caspase-3 in dying tumor cells mediates tumor repopulation through pathways including caspase-3/iPLA2/PGE2, caspase-3/ATM/p53/COX-2/PGE2, and caspase-3/PKCδ/Akt/VEGF-A. Caspase-3 in dying tumor cells mediates surrounding tumor angiogenesis through pathways comprising caspase-3/p-Akt/VEGF-A, caspase-3/NF-κB/COX-2/PGE2, and caspase-3/p-eIF4E/VEGF-A. In addition, cleaved caspase-3 could act as a transcriptional factor to upregulate the expression of proangiogenic genes. iPLA2: calcium-independent phospholipase A2; PGE2: prostaglandin E2; ATM: Ataxia Telangiectasia Mutated; COX-2: cyclooxygenase-2; PKCδ: protein kinase Cδ; VEGF-A: vascular endothelial growth factor-A; NF-κB: nuclear factor kappa-B; eIF4E: eukaryotic initiation factor 4E

Possible Homo sapiens genes, matched automatically to the figure's text: ENDOG, ATM, VEGFA, EIF4E, SOX2, TF
